Candidate Homo sapiens genes, from OCR of the figure and alias matching: TH, RPL18, GAL

Caption: The S. cerevisiae GAL pathway and its degeneration in S. kudriavzevii. Pseudogenes and degenerate or missing components of S. kudriavzevii are shown in red. (A) Regulation of the GAL pathway and other Gal4p target genes in S. cerevisiae (refs. – and –; SGD) and corresponding S. kudriavzevii loci. Genes are represented by arrows for genes on the Watson strand (pointing right) and genes on the Crick strand (pointing left). Roman numerals indicate chromosome number. A single Gal4p UAS (, ) from S. cerevisiae is indicated by a single bar, and multiple UASs for a given gene are indicated by a double bar. A single Gal4p UAS allows moderate activation of transcription in the presence of galactose and low-level activation in the absence of galactose, whereas multiple Gal4p UASs allow strong activation in the presence of galactose and almost no activation without galactose (, , ). Gal4p UASs activate downstream promoters, but both divergent promoters are not always affected; GAL1, GAL10, GCY1, and MTH1 are activated by Gal4p, but RIO1 and RNH202 are not (, , ). Consensus Mig1p binding sites () responsible for catabolite repression () are indicated by filled circles. Arrows within the regulatory pathway indicate activation, and lines ending against a perpendicular line indicate repression. (B) Galactose import and catabolism in S. cerevisiae (, ). Pgm2p is also known as Gal5p because of its mutant phenotype and role in galactose catabolism (, ). Alignable sequences of S. kudriavzevii that are orthologous to S. cerevisiae Gal4p UASs (C) and Mig1p binding sites (D) are compared with the consensus sites (, , ). N11, the internal 11 nucleotides of Gal4p UASs. The residues that are most important for function are shown in bold (, , ). Y, C or T; R, A or G; S, C or G; W, A or T.
Paper: Parallel inactivation of multiple GAL pathway genes and ecological diversification in yeasts. Chris Todd Hittinger, et al. Proc Natl Acad Sci U S A. 2004 Sep 28;101(39):14144-14149. PMC521130, F2
Pathway figure: Parallel inactivation of multiple GAL pathway genes and ecological diversification in yeasts
